EC 2.6.1.47: alanine-oxomalonate transaminase (BRENDA)
Reaction: L-alanine + oxomalonate = pyruvate + aminomalonate
Class: Transferases > Transferring nitrogenous groups > Transaminases
Synonyms: alanine-ketomalonate (mesoxalate) transaminase, alanine-oxomalonate aminotransferase, aminotransferase, alanine-oxomalonate, L-alanine-ketomalonate transaminase

Nagayama, H.; Muramatsu, M.; Shimura, K. Enzymatic formation of aminomalonic acid from ketomalonic acid (1958), Nature, 181, 417-418.
Organisms: Bombyx mori, Oryctolagus cuniculus, Rattus norvegicus
Natural substrates and products: DL-alanine + oxomalonate -> pyruvate + aminomalonic acid (glutamate, 2-aminobutyrate, aspartate can also act as amino donors in decreasing order of reactivity, probably involved in the biosynthesis of glycine) [Rattus norvegicus, Bombyx mori, Oryctolagus cuniculus]
Substrates and products: DL-alanine + oxomalonate -> pyruvate + aminomalonic acid (glutamate, 2-aminobutyrate and aspartate can also act as amino donors in decreasing order of reactivity) [Rattus norvegicus, Bombyx mori, Oryctolagus cuniculus]
Inhibitors (-): benzoquinone (1 mM, 84% inhibition) [Bombyx mori]; hydroxylamine (2 mM, 58% inhibition) [Bombyx mori]; KCN (1 mM, 38% inhibition) [Bombyx mori]; p-chloromercuribenzoate (1 mM, 99% inhibition) [Bombyx mori]
Source tissue: heart [Oryctolagus cuniculus]; liver [Rattus norvegicus, Oryctolagus cuniculus]; silk gland (posterior) [Bombyx mori]
pH optimum: 9-9.2 [Bombyx mori]
Temperature optimum: 37 °C (assay at) [Bombyx mori]
Purification: partial [Bombyx mori]